EC 4.1.1.39: ribulose-bisphosphate carboxylase (BRENDA) (part 9 of 12)
Reaction: 2 3-phospho-D-glycerate + 2 H+ = D-ribulose 1,5-bisphosphate + CO2 + H2O

Matsumura, H.; Mizohata, E.; Ishida, H.; Kogami, A.; Ueno, T.; Makino, A.; Inoue, T.; Yokota, A.; Mae, T.; Kai, Y. Crystal structure of rice Rubisco and implications for activation induced by positive effectors NADPH and 6-phosphogluconate (2012), J. Mol. Biol., 422, 75-86.
Organisms: Oryza sativa
Protein: rbcL (P0C512), RBCS (Q0INY7) (large and small subunit; cultivar Notohikari)
Natural substrates and products: D-ribulose 1,5-bisphosphate + CO2 + H2O -> 3-phospho-D-glycerate + H+
Metals and ions: Mg2+ (required)
Localisation: chloroplast
Subunits: heterohexadecamer (8 * 55000 + 8 * 15000, calculated from amino acid sequence)
Molecular weight: 15000 Da (8 * 55000 + 8 * 15000, calculated from amino acid sequence); 55000 Da (8 * 55000 + 8 * 15000, calculated from amino acid sequence)
Crystal structure: in complex with NADPH, 6-phosphogluconate, or 2-carboxy-D-arabinitol 1,5-bisphosphate, hanging drop vapor diffusion method, using 75 mM HEPES-KOH (pH 7.75 at 20°C), 9% (w/v) polyethylene glycol 4000, and 25% (v/v) glycerol
Purification: Superdex 200 gel filtration
Names used: D-ribulose 1,5-bisphosphate carboxylase/oxygenase; Rubisco

Miller, S.R.; McGuirl, M.A.; Carvey, D. The evolution of RuBisCO stability at the thermal limit of photoautotrophy (2013), Mol. Biol. Evol., 30, 752-760.
Organisms: Synechococcus sp., Synechococcus sp. OH28
Natural substrates and products: D-ribulose 1,5-bisphosphate + CO2 + H2O -> 3-phospho-D-glycerate + H+ [Synechococcus sp., Synechococcus sp. OH28]
Variants: F15L (the mutant shows reduced carboxylation activity compared to the wild type) [Synechococcus sp.]; L138V (the mutant shows strongly reduced carboxylation activity compared to the wild type) [Synechococcus sp.]; L27I (the mutant shows about wild type carboxylation activity) [Synechococcus sp.]
Subunits: heterohexadecamer [Synechococcus sp.]
Thermal stability: 7-9.5 °C (the melting temperature is around 79.5°C) [Synechococcus sp.]
Cloning: expressed in Escherichia coli BL21(DE3) cells [Synechococcus sp.]
Purification: FPLC 15 Q column chromatography and Superose 12 gel filtration [Synechococcus sp.]
Names used: ribulose-1, 5-bisphosphate carboxylase/oxygenase [Synechococcus sp.]; Rubisco [Synechococcus sp.]

Scafaro, A.P.; Yamori, W.; Carmo-Silva, A.E.; Salvucci, M.E.; von Caemmerer, S.; Atwell, B.J. Rubisco activity is associated with photosynthetic thermotolerance in a wild rice (Oryza meridionalis) (2012), Physiol. Plant., 146, 99-109.
Organisms: Oryza meridionalis
Natural substrates and products: D-ribulose 1,5-bisphosphate + CO2 + H2O -> 3-phospho-D-glycerate + H+
Function: physiological function (enzyme activity is associated with photosynthetic thermotolerance)
Source tissue: leaf
Names used: Rubisco

Davies, B.N.; Griffiths, H. Competing carboxylases: circadian and metabolic regulation of Rubisco in C3 and CAM Mesembryanthemum crystallinum L. (2012), Plant Cell Environ., 35, 1211-1220.
Organisms: Mesembryanthemum crystallinum
Natural substrates and products: D-ribulose 1,5-bisphosphate + CO2 + H2O -> 3-phospho-D-glycerate + H+
Expression: down-regulated (Rubisco is deactivated at each subjective dawn); up-regulated (Rubisco is activated in vitro throughout each subjective dark period)
Source tissue: leaf
Names used: Ribulose 1,5-bisphosphate carboxylase/oxygenase; Rubisco

Allen, D.K.; Laclair, R.W.; Ohlrogge, J.B.; Shachar-Hill, Y. Isotope labelling of Rubisco subunits provides in vivo information on subcellular biosynthesis and exchange of amino acids between compartments (2012), Plant Cell Environ., 35, 1232-1244.
Organisms: Brassica napus
Natural substrates and products: D-ribulose 1,5-bisphosphate + CO2 + H2O -> 3-phospho-D-glycerate + H+
Source tissue: embryo
Purification: Seppro IgY-Rusbico Spin affinity column chromatography
Names used: Ribulose 1,5-bisphosphate carboxylase/oxygenase; Rubisco

Walker, B.; Ariza, L.S.; Kaines, S.; Badger, M.R.; Cousins, A.B. Temperature response of in vivo Rubisco kinetics and mesophyll conductance in Arabidopsis thaliana: comparisons to Nicotiana tabacum (2013), Plant Cell Environ., 36, 2108-2119.
Organisms: Arabidopsis thaliana, Nicotiana tabacum
Natural substrates and products: D-ribulose 1,5-bisphosphate + CO2 + H2O -> 3-phospho-D-glycerate + H+ [Nicotiana tabacum, Arabidopsis thaliana]
Source tissue: leaf [Nicotiana tabacum, Arabidopsis thaliana]
Names used: ribulose-1,5-bisphosphate carboxylase/oxygenase [Nicotiana tabacum, Arabidopsis thaliana]; Rubisco [Nicotiana tabacum, Arabidopsis thaliana]

Galmes, J.; Kapralov, M.V.; Andralojc, P.J.; Conesa, M.A.; Keys, A.J.; Parry, M.A.; Flexas, J. Expanding knowledge of the Rubisco kinetics variability in plant species: environmental and evolutionary trends (2014), Plant Cell Environ., 37, 1989-2001.
Organisms: Agave victoriae-reginae, Arabidopsis thaliana, Atrichum undulatum, Carpobrotus edulis, Ceratophyllum demersum, Crithmum maritimum, Cycas panzhihuaensis, Drosera capensis, Drosera venusta, Echeveria elegans, Eucalyptus moorei, Eucalyptus neglecta, Iris douglasiana, Limonium latibracteatum, Limonium stenophyllum, Limonium virgatum, Marchantia polymorpha, Metasequoia glyptostroboides, Nymphaea alba, Pallenis maritima, Platycerium superbum, Pteridium aquilinum, Sarracenia flava, Sideritis cretica subsp. spicata, Teucrium heterophyllum, Trachycarpus fortunei, Dactylis glomerata, Triticum aestivum
Protein: cultivar Jana; cultivar Kasbah; cultivar Porto [Dactylis glomerata]; cultivar Alexandria [Triticum aestivum]
Natural substrates and products: D-ribulose 1,5-bisphosphate + CO2 + H2O -> 3-phospho-D-glycerate + H+ [Triticum aestivum, Arabidopsis thaliana, Metasequoia glyptostroboides, Dactylis glomerata, Pteridium aquilinum, Drosera capensis, Marchantia polymorpha, Atrichum undulatum, Trachycarpus fortunei, Platycerium superbum, Cycas panzhihuaensis, Nymphaea alba, Ceratophyllum demersum, Agave victoriae-reginae, Carpobrotus edulis, Echeveria elegans, Drosera venusta, Sarracenia flava, Eucalyptus moorei, Eucalyptus neglecta, Iris douglasiana, Crithmum maritimum, Limonium latibracteatum, Limonium stenophyllum, Limonium virgatum, Pallenis maritima, Sideritis cretica subsp. spicata, Teucrium heterophyllum]
kcat: 2 s-1 for D-ribulose 1,5-bisphosphate (in 100 mM Bicine-NaOH pH 8.0, 20 mM MgCl2, at 25°C) [Sideritis cretica subsp. spicata]; 2.3 s-1 for D-ribulose 1,5-bisphosphate (in 100 mM Bicine-NaOH pH 8.0, 20 mM MgCl2, at 25°C) [Platycerium superbum]; 2.4 s-1 for D-ribulose 1,5-bisphosphate (in 100 mM Bicine-NaOH pH 8.0, 20 mM MgCl2, at 25°C) [Nymphaea alba, Limonium virgatum]; 2.5 s-1 for D-ribulose 1,5-bisphosphate (in 100 mM Bicine-NaOH pH 8.0, 20 mM MgCl2, at 25°C) [Eucalyptus neglecta]; 2.6 s-1 for D-ribulose 1,5-bisphosphate (in 100 mM Bicine-NaOH pH 8.0, 20 mM MgCl2, at 25°C) [Marchantia polymorpha, Limonium stenophyllum]; 2.7 s-1 for D-ribulose 1,5-bisphosphate (in 100 mM Bicine-NaOH pH 8.0, 20 mM MgCl2, at 25°C) [Metasequoia glyptostroboides, Limonium latibracteatum, Pallenis maritima, Teucrium heterophyllum]; 2.8 s-1 for D-ribulose 1,5-bisphosphate (in 100 mM Bicine-NaOH pH 8.0, 20 mM MgCl2, at 25°C) [Trachycarpus fortunei]; 3 s-1 for D-ribulose 1,5-bisphosphate (in 100 mM Bicine-NaOH pH 8.0, 20 mM MgCl2, at 25°C) [Dactylis glomerata, Atrichum undulatum]; 3.1 s-1 for D-ribulose 1,5-bisphosphate (in 100 mM Bicine-NaOH pH 8.0, 20 mM MgCl2, at 25°C) [Cycas panzhihuaensis]; 3.2 s-1 for D-ribulose 1,5-bisphosphate (in 100 mM Bicine-NaOH pH 8.0, 20 mM MgCl2, at 25°C) [Dactylis glomerata, Eucalyptus moorei]; 3.3 s-1 for D-ribulose 1,5-bisphosphate (in 100 mM Bicine-NaOH pH 8.0, 20 mM MgCl2, at 25°C) [Drosera venusta]; 3.4 s-1 for D-ribulose 1,5-bisphosphate (in 100 mM Bicine-NaOH pH 8.0, 20 mM MgCl2, at 25°C) [Dactylis glomerata, Agave victoriae-reginae, Crithmum maritimum]; 3.5 s-1 for D-ribulose 1,5-bisphosphate (in 100 mM Bicine-NaOH pH 8.0, 20 mM MgCl2, at 25°C) [Ceratophyllum demersum, Iris douglasiana]; 3.6 s-1 for D-ribulose 1,5-bisphosphate (in 100 mM Bicine-NaOH pH 8.0, 20 mM MgCl2, at 25°C) [Carpobrotus edulis]; 4 s-1 for D-ribulose 1,5-bisphosphate (in 100 mM Bicine-NaOH pH 8.0, 20 mM MgCl2, at 25°C) [Triticum aestivum, Pteridium aquilinum]; 4.1 s-1 for D-ribulose 1,5-bisphosphate (in 100 mM Bicine-NaOH pH 8.0, 20 mM MgCl2, at 25°C) [Arabidopsis thaliana]; 4.4 s-1 for D-ribulose 1,5-bisphosphate (in 100 mM Bicine-NaOH pH 8.0, 20 mM MgCl2, at 25°C) [Sarracenia flava]; 4.5 s-1 for D-ribulose 1,5-bisphosphate (in 100 mM Bicine-NaOH pH 8.0, 20 mM MgCl2, at 25°C) [Echeveria elegans]; 4.7 s-1 for D-ribulose 1,5-bisphosphate (in 100 mM Bicine-NaOH pH 8.0, 20 mM MgCl2, at 25°C) [Drosera capensis]
kcat/KM: 157 mM-1 s-1 for D-ribulose 1,5-bisphosphate (in 100 mM Bicine-NaOH pH 8.0, 20 mM MgCl2, at 25°C) [Atrichum undulatum]; 173 mM-1 s-1 for D-ribulose 1,5-bisphosphate (in 100 mM Bicine-NaOH pH 8.0, 20 mM MgCl2, at 25°C) [Metasequoia glyptostroboides]; 190 mM-1 s-1 for D-ribulose 1,5-bisphosphate (in 100 mM Bicine-NaOH pH 8.0, 20 mM MgCl2, at 25°C) [Platycerium superbum]; 206 mM-1 s-1 for D-ribulose 1,5-bisphosphate (in 100 mM Bicine-NaOH pH 8.0, 20 mM MgCl2, at 25°C) [Marchantia polymorpha]; 251 mM-1 s-1 for D-ribulose 1,5-bisphosphate (in 100 mM Bicine-NaOH pH 8.0, 20 mM MgCl2, at 25°C) [Nymphaea alba]; 256 mM-1 s-1 for D-ribulose 1,5-bisphosphate (in 100 mM Bicine-NaOH pH 8.0, 20 mM MgCl2, at 25°C) [Ceratophyllum demersum]; 262 mM-1 s-1 for D-ribulose 1,5-bisphosphate (in 100 mM Bicine-NaOH pH 8.0, 20 mM MgCl2, at 25°C) [Sideritis cretica subsp. spicata]; 273 mM-1 s-1 for D-ribulose 1,5-bisphosphate (in 100 mM Bicine-NaOH pH 8.0, 20 mM MgCl2, at 25°C) [Dactylis glomerata]; 278 mM-1 s-1 for D-ribulose 1,5-bisphosphate (in 100 mM Bicine-NaOH pH 8.0, 20 mM MgCl2, at 25°C) [Drosera venusta]; 282 mM-1 s-1 for D-ribulose 1,5-bisphosphate (in 100 mM Bicine-NaOH pH 8.0, 20 mM MgCl2, at 25°C) [Limonium virgatum]; 286 mM-1 s-1 for D-ribulose 1,5-bisphosphate (in 100 mM Bicine-NaOH pH 8.0, 20 mM MgCl2, at 25°C) [Pteridium aquilinum]; 301 mM-1 s-1 for D-ribulose 1,5-bisphosphate (in 100 mM Bicine-NaOH pH 8.0, 20 mM MgCl2, at 25°C) [Dactylis glomerata]; 313 mM-1 s-1 for D-ribulose 1,5-bisphosphate (in 100 mM Bicine-NaOH pH 8.0, 20 mM MgCl2, at 25°C) [Limonium stenophyllum]; 316 mM-1 s-1 for D-ribulose 1,5-bisphosphate (in 100 mM Bicine-NaOH pH 8.0, 20 mM MgCl2, at 25°C) [Eucalyptus moorei, Limonium latibracteatum]; 317 mM-1 s-1 for D-ribulose 1,5-bisphosphate (in 100 mM Bicine-NaOH pH 8.0, 20 mM MgCl2, at 25°C) [Trachycarpus fortunei]; 319 mM-1 s-1 for D-ribulose 1,5-bisphosphate (in 100 mM Bicine-NaOH pH 8.0, 20 mM MgCl2, at 25°C) [Eucalyptus neglecta]; 345 mM-1 s-1 for D-ribulose 1,5-bisphosphate (in 100 mM Bicine-NaOH pH 8.0, 20 mM MgCl2, at 25°C) [Dactylis glomerata]; 348 mM-1 s-1 for D-ribulose 1,5-bisphosphate (in 100 mM Bicine-NaOH pH 8.0, 20 mM MgCl2, at 25°C) [Sarracenia flava]; 351 mM-1 s-1 for D-ribulose 1,5-bisphosphate (in 100 mM Bicine-NaOH pH 8.0, 20 mM MgCl2, at 25°C) [Cycas panzhihuaensis]; 356 mM-1 s-1 for D-ribulose 1,5-bisphosphate (in 100 mM Bicine-NaOH pH 8.0, 20 mM MgCl2, at 25°C) [Agave victoriae-reginae]; 364 mM-1 s-1 for D-ribulose 1,5-bisphosphate (in 100 mM Bicine-NaOH pH 8.0, 20 mM MgCl2, at 25°C) [Iris douglasiana]; 374 mM-1 s-1 for D-ribulose 1,5-bisphosphate (in 100 mM Bicine-NaOH pH 8.0, 20 mM MgCl2, at 25°C) [Carpobrotus edulis]; 387 mM-1 s-1 for D-ribulose 1,5-bisphosphate (in 100 mM Bicine-NaOH pH 8.0, 20 mM MgCl2, at 25°C) [Crithmum maritimum]; 393 mM-1 s-1 for D-ribulose 1,5-bisphosphate (in 100 mM Bicine-NaOH pH 8.0, 20 mM MgCl2, at 25°C) [Triticum aestivum]; 401 mM-1 s-1 for D-ribulose 1,5-bisphosphate (in 100 mM Bicine-NaOH pH 8.0, 20 mM MgCl2, at 25°C) [Teucrium heterophyllum]; 417 mM-1 s-1 for D-ribulose 1,5-bisphosphate (in 100 mM Bicine-NaOH pH 8.0, 20 mM MgCl2, at 25°C) [Arabidopsis thaliana]; 433 mM-1 s-1 for D-ribulose 1,5-bisphosphate (in 100 mM Bicine-NaOH pH 8.0, 20 mM MgCl2, at 25°C) [Pallenis maritima]; 435 mM-1 s-1 for D-ribulose 1,5-bisphosphate (in 100 mM Bicine-NaOH pH 8.0, 20 mM MgCl2, at 25°C) [Echeveria elegans]; 456 mM-1 s-1 for D-ribulose 1,5-bisphosphate (in 100 mM Bicine-NaOH pH 8.0, 20 mM MgCl2, at 25°C) [Drosera capensis]
Source tissue: leaf [Triticum aestivum, Arabidopsis thaliana, Metasequoia glyptostroboides, Dactylis glomerata, Pteridium aquilinum, Drosera capensis, Marchantia polymorpha, Atrichum undulatum, Trachycarpus fortunei, Platycerium superbum, Cycas panzhihuaensis, Nymphaea alba, Ceratophyllum demersum, Agave victoriae-reginae, Carpobrotus edulis, Echeveria elegans, Drosera venusta, Sarracenia flava, Eucalyptus moorei, Eucalyptus neglecta, Iris douglasiana, Crithmum maritimum, Limonium latibracteatum, Limonium stenophyllum, Limonium virgatum, Pallenis maritima, Sideritis cretica subsp. spicata, Teucrium heterophyllum]
Names used: ribulose-1,5-bisphosphate carboxylase/oxygenase [Triticum aestivum, Arabidopsis thaliana, Metasequoia glyptostroboides, Dactylis glomerata, Pteridium aquilinum, Drosera capensis, Marchantia polymorpha, Atrichum undulatum, Trachycarpus fortunei, Platycerium superbum, Cycas panzhihuaensis, Nymphaea alba, Ceratophyllum demersum, Agave victoriae-reginae, Carpobrotus edulis, Echeveria elegans, Drosera venusta, Sarracenia flava, Eucalyptus moorei, Eucalyptus neglecta, Iris douglasiana, Crithmum maritimum, Limonium latibracteatum, Limonium stenophyllum, Limonium virgatum, Pallenis maritima, Sideritis cretica subsp. spicata, Teucrium heterophyllum]; Rubisco [Triticum aestivum, Arabidopsis thaliana, Metasequoia glyptostroboides, Dactylis glomerata, Pteridium aquilinum, Drosera capensis, Marchantia polymorpha, Atrichum undulatum, Trachycarpus fortunei, Platycerium superbum, Cycas panzhihuaensis, Nymphaea alba, Ceratophyllum demersum, Agave victoriae-reginae, Carpobrotus edulis, Echeveria elegans, Drosera venusta, Sarracenia flava, Eucalyptus moorei, Eucalyptus neglecta, Iris douglasiana, Crithmum maritimum, Limonium latibracteatum, Limonium stenophyllum, Limonium virgatum, Pallenis maritima, Sideritis cretica subsp. spicata, Teucrium heterophyllum]

Morita, K.; Hatanaka, T.; Misoo, S.; Fukayama, H. Unusual small subunit that is not expressed in photosynthetic cells alters the catalytic properties of Rubisco in rice (2014), Plant Physiol., 164, 69-79.
Organisms: Oryza sativa
Protein: cultivar Nipponbare
Natural substrates and products: D-ribulose 1,5-bisphosphate + CO2 + H2O -> 3-phospho-D-glycerate + H+
Source tissue: leaf (isoform RbcS1 is not expressed in leaf blade but in leaf sheath, culm, anther, and root central cylinder. Isoform RbcS3 is significantly expressed in mesophyll cells of leaf blade but not expressed in the basal, pale-green part of leaf sheath)
Names used: D-Ribulose 1,5-diphosphate carboxylase; rbcL (Rubisco large subunit); rbcS (Rubisco small subunit); Rubisco

Galmes, J.; Conesa, M.; Diaz-Espejo, A.; Mir, A.; Perdomo, J.; Niinemets, U.; Flexas, J. Rubisco catalytic properties optimized for present and future climatic conditions (2014), Plant Sci., 226, 61-70.
Organisms: Limonium gibertii, Nicotiana tabacum, Triticum aestivum
Natural substrates and products: D-ribulose 1,5-bisphosphate + CO2 + H2O -> 3-phospho-D-glycerate + H+ [Triticum aestivum, Nicotiana tabacum, Limonium gibertii]
kcat: 2.5 s-1 for D-ribulose 1,5-bisphosphate (enzyme from well-watered plant grown at 25°C, pH and temperature not specified in the publication) [Triticum aestivum, Limonium gibertii]; 3.2 s-1 for D-ribulose 1,5-bisphosphate (enzyme from well-watered plant grown at 25°C, pH and temperature not specified in the publication) [Nicotiana tabacum]; 5.5 s-1 for D-ribulose 1,5-bisphosphate (enzyme from well-watered plant grown at 38°C, pH and temperature not specified in the publication) [Triticum aestivum]
Source tissue: leaf [Triticum aestivum, Nicotiana tabacum, Limonium gibertii]
Names used: Rubisco [Triticum aestivum, Nicotiana tabacum, Limonium gibertii]

Stec, B. Structural mechanism of RuBisCO activation by carbamylation of the active site lysine (2012), Proc. Natl. Acad. Sci. USA, 109, 18785-18790.
Organisms: Galdieria sulphuraria
Protein: rbcL (P23755)
Natural substrates and products: D-ribulose 1,5-bisphosphate + CO2 + H2O -> 3-phospho-D-glycerate + H+
Activators (+): enzyme activation is carried out by treating the enzyme with 20 mM MgSO4 under CO2 atmosphere for an extended period (up to 24 h)
Inhibitors (-): RuBisCO is inhibited by cysteine nitrosylation
Subunits: hexadecamer
Crystal structure: hanging drop vapor diffusion method, in the presence of ammonium sulfate (about 2 M) and 2 mM Mg2+
Names used: Ribulose 1,5-bisphosphate carboxylase/oxygenase; Rubisco

Studer, R.A.; Christin, P.A.; Williams, M.A.; Orengo, C.A. Stability-activity tradeoffs constrain the adaptive evolution of RubisCO (2014), Proc. Natl. Acad. Sci. USA, 111, 2223-2228.
Organisms: Oryza sativa
Natural substrates and products: D-ribulose 1,5-bisphosphate + CO2 + H2O -> 3-phospho-D-glycerate + H+
Subunits: hexadecamer
Names used: rbcL (Rubisco large subunit); ribulose-1,5-bisphosphate carboxylase; Rubisco

Kreel, N.E.; Tabita, F.R. Serine 363 of a hydrophobic region of archaeal ribulose 1,5-bisphosphate carboxylase/oxygenase from Archaeoglobus fulgidus and Thermococcus kodakaraensis affects CO2/O2 substrate specificity and oxygen sensitivity (2015), PLoS One, 10, e0138351.
Organisms: Archaeoglobus fulgidus, Thermococcus kodakarensis, Thermococcus kodakarensis ATCC BAA-918
Protein: rbcL (O28635) [Archaeoglobus fulgidus]; rbcL (O93627) [Thermococcus kodakarensis, Thermococcus kodakarensis ATCC BAA-918]
Substrates and products: D-ribulose 1,5-bisphosphate + CO2 + H2O -> 2 3-phospho-D-glycerate + 2 H+ [Thermococcus kodakarensis, Archaeoglobus fulgidus, Thermococcus kodakarensis ATCC BAA-918]
Inhibitors (-): O2 (wild-type retains 37% activity when exposed to oxygen) [Thermococcus kodakarensis]
KM: 0.014 mM for D-ribulose 1,5-bisphosphate (wild-type, pH 8.3, 83°C) [Thermococcus kodakarensis]; 0.02 mM for D-ribulose 1,5-bisphosphate (wild-type, pH 8.3, 83°C) [Archaeoglobus fulgidus]; 0.021 mM for D-ribulose 1,5-bisphosphate (mutant M295D, pH 8.3, 83°C) [Archaeoglobus fulgidus]; 0.051 mM for CO2 (wild-type, pH 8.3, 83°C) [Archaeoglobus fulgidus]; 0.058 mM for CO2 (mutant M295D, pH 8.3, 83°C) [Archaeoglobus fulgidus]; 0.062 mM for CO2 (mutant M295D/S363V, pH 8.3, 83°C) [Archaeoglobus fulgidus]; 0.074 mM for CO2 (mutant M295D/S363I, pH 8.3, 83°C) [Archaeoglobus fulgidus]; 0.079 mM for CO2 (mutant S363I, pH 8.3, 83°C) [Archaeoglobus fulgidus]; 0.079 mM for CO2 (wild-type, pH 8.3, 83°C) [Thermococcus kodakarensis]; 0.088 mM for CO2 (mutant S363V, pH 8.3, 83°C) [Archaeoglobus fulgidus]; 0.118 mM for D-ribulose 1,5-bisphosphate (mutant S363V, pH 8.3, 83°C) [Archaeoglobus fulgidus]; 0.57 mM for D-ribulose 1,5-bisphosphate (mutant S363I, pH 8.3, 83°C) [Archaeoglobus fulgidus]; 1.381 mM for D-ribulose 1,5-bisphosphate (mutant M295D/S363V, pH 8.3, 83°C) [Archaeoglobus fulgidus]; 1.646 mM for D-ribulose 1,5-bisphosphate (mutant M295D/S363I, pH 8.3, 83°C) [Archaeoglobus fulgidus]
kcat: 0.7 s-1 for D-ribulose 1,5-bisphosphate (mutant M295D/S363I, pH 8.3, 83°C) [Archaeoglobus fulgidus]; 4.3 s-1 for D-ribulose 1,5-bisphosphate (mutant M295D/S363V, pH 8.3, 83°C) [Archaeoglobus fulgidus]; 9.5 s-1 for D-ribulose 1,5-bisphosphate (mutant S363I, pH 8.3, 83°C) [Archaeoglobus fulgidus]; 12.4 s-1 for D-ribulose 1,5-bisphosphate (mutant S363V, pH 8.3, 83°C) [Archaeoglobus fulgidus]; 16.6 s-1 for D-ribulose 1,5-bisphosphate (wild-type, pH 8.3, 83°C) [Thermococcus kodakarensis]; 17.7 s-1 for D-ribulose 1,5-bisphosphate (mutant M295D, pH 8.3, 83°C) [Archaeoglobus fulgidus]; 23.1 s-1 for D-ribulose 1,5-bisphosphate (wild-type, pH 8.3, 83°C) [Archaeoglobus fulgidus]
Function: physiological function (Archaeoglobus fulgidus rbcL2 gene product can complement growth under anaerobic photoheterotrophic conditions when expressed in Rhodobacter capsulatus strain SB I/II-) [Archaeoglobus fulgidus]
Variants: I312A (mutant retains 30% activity when exposed to oxygen compared to the enzyme assayed under anaerobic conditions) [Archaeoglobus fulgidus]; I312A/S363I (mutant retains 75% activity when exposed to oxygen compared to the enzyme assayed under anaerobic conditions) [Archaeoglobus fulgidus]; I312S (mutant retains 16% activity when exposed to oxygen compared to the enzyme assayed under anaerobic conditions) [Archaeoglobus fulgidus]; I312S/S363I (mutant retains 78% activity when exposed to oxygen compared to the enzyme assayed under anaerobic conditions) [Archaeoglobus fulgidus]; I312T (mutant retains 15% activity when exposed to oxygen compared to the enzyme assayed under anaerobic conditions) [Archaeoglobus fulgidus]; M295D (mutant retains significantly more activity than the wild-type enzyme when incubated with concentrations of oxygen ranging from 10% to 100% in the gas phase. Mutant shows expected competitive inhibition by O2 with respect to CO2) [Archaeoglobus fulgidus]; M295D/I312A (mutant retains 40% activity when exposed to oxygen compared to the enzyme assayed under anaerobic conditions) [Archaeoglobus fulgidus]; M295D/I312A/S363I (mutant displays substantially lower levels of activity in comparison to the single as well as double mutant proteins) [Archaeoglobus fulgidus]; M295D/I312A/S363V (mutant displays substantially lower levels of activity in comparison to the single as well as double mutant proteins) [Archaeoglobus fulgidus]; M295D/I312S (mutant retains 46% activity when exposed to oxygen compared to the enzyme assayed under anaerobic conditions) [Archaeoglobus fulgidus]; M295D/I312S/S363I (mutant displays substantially lower levels of activity in comparison to the single as well as double mutant proteins) [Archaeoglobus fulgidus]; M295D/I312S/S363V (mutant displays substantially lower levels of activity in comparison to the single as well as double mutant proteins) [Archaeoglobus fulgidus]; M295D/I312T (mutant retains 45% activity when exposed to oxygen compared to the enzyme assayed under anaerobic conditions) [Archaeoglobus fulgidus]; M295D/S363I (mutant retains significantly more activity than the wild-type enzyme when incubated with concentrations of oxygen ranging from 10% to 100% in the gas phase. Mutant shows expected competitive inhibition by O2 with respect to CO2. The Km value for D-ribulose 1,5-bisphosphate are significantly higher than for the wild-type enzyme) [Archaeoglobus fulgidus]; M295D/S363I (significant loss of activity, mutant retains 75% carboxylase activity under oxygen exposed conditions) [Thermococcus kodakarensis]; M295D/S363V (mutant retains significantly more activity than the wild-type enzyme when incubated with concentrations of oxygen ranging from 10% to 100% in the gas phase. Mutant shows expected competitive inhibition by O2 with respect to CO2. The Km value for D-ribulose 1,5-bisphosphate are significantly higher than for the wild-type enzyme) [Archaeoglobus fulgidus]; M295D/S363V (significant loss of activity, mutant retains 75% carboxylase activity under oxygen exposed conditions) [Thermococcus kodakarensis]; M298D (mutant retains 51% carboxylase activity under oxygen exposed conditions) [Thermococcus kodakarensis]; S363I (mutant retains significantly more activity than the wild-type enzyme when incubated with concentrations of oxygen ranging from 10% to 100% in the gas phase. Mutant shows expected competitive inhibition by O2 with respect to CO2. The Km value for D-ribulose 1,5-bisphosphate are significantly higher than for the wild-type enzyme) [Archaeoglobus fulgidus]; S363V (mutant retains 71% carboxylase activity under oxygen exposed conditions) [Thermococcus kodakarensis]; S363V (mutant retains significantly more activity than the wild-type enzyme when incubated with concentrations of oxygen ranging from 10% to 100% in the gas phase. Mutant shows expected competitive inhibition by O2 with respect to CO2. The Km value for D-ribulose 1,5-bisphosphate are significantly higher than for the wild-type enzyme) [Archaeoglobus fulgidus]
Variants: S366I (mutant retains 75% carboxylase activity under oxygen exposed conditions) [Thermococcus kodakarensis]
Names used: AF_1638 [Archaeoglobus fulgidus]; rbcL [Thermococcus kodakarensis, Archaeoglobus fulgidus]; TK2290 [Thermococcus kodakarensis]

Boller, A.; Thomas, P.; Cavanaugh, C.; Scott, K. Isotopic discrimination and kinetic parameters of RubisCO from the marine bloom-forming diatom, Skeletonema costatum (2015), Geobiology, 13, 33-43 .
Organisms: Skeletonema costatum
Protein: A0A097IV41 (large chain RbcL)
Substrates and products: D-ribulose 1,5-bisphosphate + CO2 + H2O -> 2 3-phospho-D-glycerate + 2 H+; member of group ID. Isotopic discrimination is low when compared to groups IA and IB RubisCOs
KM: 0.0489 mM for CO2 (pH 7.5, temperature not specified in the publication)
Names used: rbcL

Martin, A.; Nieuwland, M.; De Jong, G. Characterization of heat-set gels from RuBisCO in comparison to those from other proteins (2014), J. Agric. Food Chem., 62, 10783-10791 .
Organisms: Spinacia oleracea
Application: biotechnology (RuBisCO protein readily forms a network with a very high gel strength, but upon deformation it has a brittle character (low critical strain, low fracture strain). RuBisCO exhibits high potential as a functional ingredient for the design of new textures at low protein concentration)

Prins, A.; Orr, D.; Andralojc, P.; Reynolds, M.; Carmo-Silva, E.; Parry, M. Rubisco catalytic properties of wild and domesticated relatives provide scope for improving wheat photosynthesis (2016), J. Exp. Bot., 67, 1827-1838 .
Organisms: Aegilops cylindrica, Hordeum vulgare
Protein: A0A0A1IXH7 (subunit RbcL) [Aegilops cylindrica]; A0A0A1IXM9 (subunit RbcL) [Hordeum vulgare]
Source tissue: leaf [Hordeum vulgare, Aegilops cylindrica]
Application: agriculture (replacment of native wheat Rubisco with Hordeum vulgare enzyme increases photosynthetic performance at 25°C and at 35°C. At 25°C Rubisco from Hordeum vulgare maximally increases the assimilation rate by 22%. Exchange of residue K14Q is the only difference relative to Triticum aestivum cv Cadenza) [Hordeum vulgare]; agriculture (replacment of native wheat Rubisco with the enzyme increases photosynthetic performance at 25°C and at 35°C. At 25°C Rubisco from Aegilops cylindrica maximally increases the assimilation rate by 23%) [Aegilops cylindrica]
Names used: rbcL [Hordeum vulgare, Aegilops cylindrica]

Liang, F.; Englund, E.; Lindberg, P.; Lindblad, P. Engineered cyanobacteria with enhanced growth show increased ethanol production and higher biofuel to biomass ratio (2018), Metab. Eng., 46, 51-59 .
Organisms: Synechocystis sp.
Protein: cbbL (P54205)
Function: metabolism the enzyme is involved in the Calvin-Benson-Bassham cycle, the main pathway to fix atmospheric CO2 and store energy in carbon bonds, forming the precursors of most primary and secondary metabolites necessary for life
Application: biofuel production engineered cyanobacteria with enhanced growth show increased ethanol production and higher biofuel to biomass ratio. Speeding up the Calvin-Benson-Bassham cycle theoretically has positive effects on the subsequent growth and/or the end metabolite(s) production. Four Calvin-Benson-Bassham cycle enzymes, ribulose-1,5-bisphosphate carboxylase/oxygenase (RuBisCO), fructose-1,6/sedoheptulose-1,7-bisphosphatase (FBP/SBPase), transketolase (TK) and aldolase (FBA) are selected to be cooverexpressed with the ethanol synthesis enzymes pyruvate decarboxylase (PDC) and alcohol dehydrogenase (ADH) in the cyanobacterium Synechocystis PCC 6803. An inducible promoter, PnrsB, is used to drive pyruvate decarboxylaseC and alcohol dehydrogenase expression. When PnrsB is induced and cells are cultivated at 0.065 mM photons/m*s, the RuBisCO-, FBP/SBPase-, TK-, and FBA-expressing strains produce 55%, 67%, 37% and 69% more ethanol and 7.7%, 15.1%, 8.8% and 10.1% more total biomass (the sum of dry cell weight and ethanol), respectively, compared to the strain only expressing the ethanol biosynthesis pathway. The ethanol to total biomass ratio is also increased in Calvin-Benson-Bassham cycle enzymes overexpressing strains. Using the cells with enhanced carbon fixation, when the product synthesis pathway is not the main bottleneck, can significantly increase the generation of a product (exemplified with ethanol), which acts as a carbon sink
Names used: Rubisco

Yang, C.; Liu, E.; Chen, Y.; Ou-Yang, F.; Li, S. The comprehensive profile of fermentation products during in situ CO2 recycling by Rubisco-based engineered Escherichia coli (2016), Microb. Cell Fact., 15, 133 .
Organisms: Brassica napus
Function: physiological function (heterologous expression of form I Rubisco enhances the accumulation of pyruvate in Escherichia coli lacking glucose-6-phosphate 1-dehydrogenase, lactate dehydrogenase, and fumarate reductase. The transcription of ArcA encoding a redox-dependent transcriptional activator that positively regulates the transcription of pyruvate formate-lyase is down-regulated in the presence of Rubisco. In Escherichia coli containing Rubisco, it is estimated that 9 % of carbon is directed into Rubisco-based engineered pathway)

Perdomo, J.; Cavanagh, A.; Kubien, D.; Galmes, J. Temperature dependence of in vitro Rubisco kinetics in species of Flaveria with different photosynthetic mechanisms (2015), Photosynth. Res., 124, 67-75 .
Organisms: Flaveria angustifolia, Flaveria floridana, Flaveria bidentis, Flaveria trinervia, Flaveria cronquistii, Flaveria pringlei
Protein: C3/C4 plant [Flaveria angustifolia, Flaveria floridana]; C4 plant [Flaveria bidentis, Flaveria trinervia]; C3 plant [Flaveria cronquistii, Flaveria pringlei]
Substrates and products: D-ribulose 1,5-bisphosphate + CO2 + H2O -> 2 3-phospho-D-glycerate + 2 H+ [Flaveria trinervia, Flaveria floridana, Flaveria cronquistii, Flaveria pringlei, Flaveria bidentis, Flaveria angustifolia]
KM: 0.0097 mM for CO2 (pH 8.2, 30°C) [Flaveria cronquistii]; 0.0114 mM for CO2 (pH 8.2, 30°C) [Flaveria pringlei]; 0.0119 mM for CO2 (pH 8.2, 30°C) [Flaveria floridana]; 0.0125 mM for CO2 (pH 8.2, 30°C) [Flaveria angustifolia]; 0.0184 mM for CO2 (pH 8.2, 30°C) [Flaveria trinervia]; 0.0195 mM for CO2 (pH 8.2, 30°C) [Flaveria bidentis]; 0.0202 mM for D-ribulose 1,5-bisphosphate (pH 8.2, 30°C) [Flaveria angustifolia]; 0.0208 mM for D-ribulose 1,5-bisphosphate (pH 8.2, 30°C) [Flaveria trinervia]; 0.0215 mM for D-ribulose 1,5-bisphosphate (pH 8.2, 30°C) [Flaveria bidentis]; 0.0219 mM for D-ribulose 1,5-bisphosphate (pH 8.2, 30°C) [Flaveria floridana]; 0.0223 mM for D-ribulose 1,5-bisphosphate (pH 8.2, 30°C) [Flaveria cronquistii]; 0.0236 mM for D-ribulose 1,5-bisphosphate (pH 8.2, 30°C) [Flaveria pringlei]
kcat: 2.48 s-1 for D-ribulose 1,5-bisphosphate (pH 8.2, 25°C) [Flaveria pringlei]; 2.77 s-1 for D-ribulose 1,5-bisphosphate (pH 8.2, 25°C) [Flaveria angustifolia]; 2.86 s-1 for D-ribulose 1,5-bisphosphate (pH 8.2, 25°C) [Flaveria floridana]; 2.95 s-1 for D-ribulose 1,5-bisphosphate (pH 8.2, 25°C) [Flaveria cronquistii]; 3.28 s-1 for D-ribulose 1,5-bisphosphate (pH 8.2, 25°C) [Flaveria trinervia]; 3.42 s-1 for D-ribulose 1,5-bisphosphate (pH 8.2, 25°C) [Flaveria bidentis]
Function: physiological function (Rubisco characteristics differ between C3 and C4 plants. Rubisco from the C3 species has higher activation energy Ea for Kc and kcatc values than that from C4 species, which leads to differences in the temperature response of the carboxylase catalytic efficiency (kcatc/Kc). Ea does not differ for specificity factor Sc/o or KRuBP. The Asp/Glu-149-Ala and Met-309-Ile substitutions may lead to differences in the temperature responses of catalysis between C3 and C4 Rubiscos in Flaveria) [Flaveria trinervia, Flaveria floridana, Flaveria cronquistii, Flaveria pringlei, Flaveria bidentis, Flaveria angustifolia]

Bunce, J. Thermal acclimation of the temperature dependence of the VCmax of Rubisco in quinoa (2018), Photosynthetica, 56, 1171-1176 .
Organisms: Chenopodium quinoa
Function: metabolism (temperature dependence of the maximum carboxylation capacity of Rubisco during thermal acclimation of photosynthesis. The mean activation energy approximately doubles between the lowest and highest growth temperatures, both when calculations are based on substomatal CO2 and CO2 at Rubisco)